# nonribosomal peptide synthetase CepK
KEGG ortholog K16432
Symbol: cepK

[Pathways]
Biosynthesis of vancomycin group antibiotics (map01055)

[Functional classification]
KEGG Orthology (KO) > Brite Hierarchies > Protein families: metabolism > Polyketide biosynthesis proteins
Polyketide biosynthesis proteins > Nonribosomal peptide synthetase (NRPS) > Linear NRPS > Vancomycin synthetase

[References]
Xu L et al. Complete genome sequence and comparative genomic analyses of the vancomycin-producing Amycolatopsis orientalis. BMC Genomics 15:363 (2014) doi:10.1186/1471-2164-15-363
